sulfate adenylyltransferase subunit 1
KEGG ortholog K00956
Symbol: cysN
EC: 2.7.7.4

Reactions catalysed
- ATP + Sulfate <=> Diphosphate + Adenylyl sulfate (R00529)
- ATP + Selenate <=> Diphosphate + Adenylyl selenate (R04929)

Pathways
- Purine metabolism (map00230)
- Monobactam biosynthesis (map00261)
- Selenocompound metabolism (map00450)
- Sulfur metabolism (map00920)
- Metabolic pathways (map01100)
- Biosynthesis of secondary metabolites (map01110)
- Microbial metabolism in diverse environments (map01120)
- Sulfur cycle (map01320)

Modules
- Assimilatory sulfate reduction, sulfate => H2S (M00176)

Functional classification
- Enzymes > 2. Transferases > 2.7  Transferring phosphorus-containing groups > 2.7.7  Nucleotidyltransferases > 2.7.7.4  sulfate adenylyltransferase

Genes in model organisms
- Escherichia coli K-12 MG1655: cysN

Cross-references
- COG: COG2895
- GO: 0004781

References
- Leyh TS et al. The DNA sequence of the sulfate activation locus from Escherichia coli K-12. J Biol Chem 267:10405-10 (1992) PMID:1316900
